MYC2, transcription factor MYC2 (Arabidopsis thaliana)
======================================================

Lipid-related gene in the LIPID MAPS Proteome Database (LMP011383). Gene ID 840158. UniProt Q39204.

Synonyms: ATMYC2; F6N18.4; F6N18_4; JAI1; JASMONATE INSENSITIVE 1; JIN1; MYC2; RD22BP1; ZBF1
Alternate names: transcription factor MYC2
Summary: Encodes a MYC-related transcriptional activator with a typical DNA binding domain of a basic helix-loop-helix leucine zipper motif. Binds to an extended G-Box promoter motif. Its transcription is induced by dehydration stress and ABA treatment. Negative regulator of blue light mediated photomorphogenic growth and blue and far-red-light regulated gene expression. Positive regulator of lateral root formation. Regulates diverse JA-dependent functions. Negatively regulates Trp metabolism and biosynthesis of Trp-derived secondary metabolites. Positively regulates flavonoid biosynthesis, resistance to insects, and response to oxidative stress. Regulates other transcription factors, and negatively regulates its own expression.
Disruption Phenotype: Minor effect on jasmonic acid response and no effect on glucosinolate biosynthesis, but decreased abscisic acid sensitivity. Myc2 and myc3 double mutant has an increased insensitivity to jasmonic acid. Myc2 and myc4 double mutant has an increased insensitivity to jasmonic acid. Myc2, myc3 and myc4 triple mutant has no jasmonate-related defense response, is devoid of glucosinolates and is extremely susceptible to generalist herbivores. {ECO:0000269 PubMed:12509522, ECO:0000269 PubMed:15208388, ECO:0000269 PubMed:21335373, ECO:0000269 PubMed:23943862}.
Function: Transcriptional activator. Common transcription factor of light, abscisic acid (ABA), and jasmonic acid (JA) signaling pathways. With MYC3 and MYC4, controls additively subsets of JA- dependent responses. In cooperation with MYB2 is involved in the regulation of ABA-inducible genes under drought stress conditions. Can form complexes with all known glucosinolate-related MYBs to regulate glucosinolate biosynthesis. Binds to the MYC recognition site (5'-CACATG-3'), and to the G-box (5'-CACNTG-3') and Z-box (5'-ATACGTGT-3') of promoters. Binds directly to the promoters of the transcription factors PLETHORA1 (PLT1) and PLT2 and represses their expression. Negative regulator of blue light-mediated photomorphogenic growth and blue- and far-red-light regulated gene expression. Activates multiple TIFY/JAZ promoters. Positive regulator of lateral root formation. Regulates sesquiterpene biosynthesis. Subjected to proteasome-dependent proteolysis. The presence of the destruction element (DE) involved in turnover is required for the function to regulate gene transcription. {ECO:0000269 PubMed:12509522, ECO:0000269 PubMed:15208388, ECO:0000269 PubMed:15923349, ECO:0000269 PubMed:21321051, ECO:0000269 PubMed:21335373, ECO:0000269 PubMed:21954460, ECO:0000269 PubMed:22669881, ECO:0000269 PubMed:23142764, ECO:0000269 PubMed:23593022, ECO:0000269 PubMed:23943862, ECO:0000269 PubMed:9368419}.
Induction: Detected early after abscisic acid (ABA) treatment or after dehydration and high-salt stresses. Induced by UV treatment. Up-regulated by methyl jasmonate and herbivory. {ECO:0000269 PubMed:12679534, ECO:0000269 PubMed:15208388, ECO:0000269 PubMed:23593022, ECO:0000269 PubMed:23943862, ECO:0000269 PubMed:9368419}.
Ptm: The phosphorylation at Thr-328 is increased by methyl jasmonate treatment, facilitates the proteolysis of the protein and is coupled to transcription activity. {ECO:0000269 PubMed:23593022}.
Similarity: Contains 1 bHLH (basic helix-loop-helix) domain. {ECO:0000255 PROSITE-ProRule:PRU00981}.
Subcellular Location: Nucleus {ECO:0000255 PROSITE- ProRule:PRU00981, ECO:0000269 PubMed:15208388, ECO:0000269 PubMed:21335373, ECO:0000269 PubMed:23169619}.
Subunit: Homo- and heterodimer. Efficient DNA binding requires dimerization with another bHLH protein (By similarity). Interacts (via N-terminus) with RGA, (via TAD domain) with the mediator subunit MED25, with TIC, MYC3, AFPH2/NINJA and the JAZ repressors TIFY10A/JAZ1, TIFY10B/JAZ2, TIFY6B/JAZ3, TIFY6A/JAZ4, TIFY11A/JAZ5, TIFY11B/JAZ6, TIFY5A/JAZ8, TIFY7/JAZ9, TIFY9/JAZ10, TIFY3A/JAZ11 and TIFY3B/JAZ12. Interacts with MYB28, MYB29, MYB34, MYB51, MYB76, MYB122 and mybe MYB2. {ECO:0000250, ECO:0000269 PubMed:19309455, ECO:0000269 PubMed:21321051, ECO:0000269 PubMed:21335373, ECO:0000269 PubMed:22669881, ECO:0000269 PubMed:22693280, ECO:0000269 PubMed:22822206, ECO:0000269 PubMed:23943862}.
Tissue Specificity: Widely expressed in the whole plant with the highest expression in stem. Constitutively expressed in dark- and light-grown seedlings. {ECO:0000269 PubMed:12679534, ECO:0000269 PubMed:15923349}.
KEGG pathways: Plant hormone signal transduction; Plant-pathogen interaction
GO function: DNA binding (IDA); sequence-specific DNA binding transcription factor activity (ISS)
GO process: abscisic acid-activated signaling pathway (IEA); positive regulation of flavonoid biosynthetic process (IEP); positive regulation of transcription, DNA-templated (IDA); regulation of defense response to insect (IMP); regulation of sequence-specific DNA binding transcription factor activity (IMP); regulation of transcription from RNA polymerase II promoter in response to oxidative stress (IMP); response to abscisic acid (IEP); response to chitin (IEP); response to desiccation (IEP); response to jasmonic acid (IMP); response to wounding (IEP); transcription, DNA-templated (IEA)
GO component: nucleus (IDA)